Organism: Homo sapiens
Category: Drug Action

Compounds and other labels in the diagram:
Bepotastine

Pathway: Bepotastine Drug Metabolism Action Pathway (SMP0143939, PW145607)